MNXR137288: Inositol phosphosphingolipids phospholipase C

Reaction: 1D-myo-inositol 3-phosphate + Ceramide II = inositol-phosphoryl-P-ceramide + H2O
Not balanced or not checked.
Compounds:
- 1D-myo-inositol 3-phosphate (MNXM1364686; chebi:58401), C6H11O9P, charge -2, SMILES O=P([O-])([O-])O[C@@H]1[C@@H](O)[C@H](O)[C@@H](O)[C@H](O)[C@@H]1O
- Ceramide II (MNXM729911; seedM:cpd08927), C19H38NO4*, charge 0, SMILES [*]C(=O)N[C@@H](CO)[C@H](O)[C@H](O)CCCCCCCCCCCCCC
- inositol-phosphoryl-P-ceramide (MNXM7448; seedM:cpd16812)
- H2O (WATER; mnx:WATER), H2O, charge 0, SMILES [H]O[H]

The same reaction in each source database:
- ModelSEED rxn13018 (Inositol phosphosphingolipids phospholipase C; ISC1_3_2): H2O + inositol-phosphoryl-P-ceramide = Inositol 3-phosphate + Ceramide II
